Malonyl-CoA biosynthesis in Pinus koraiensis (Korean pine)

Class: Lipid metabolism

Sub-pathway: malonyl-CoA from acetyl-CoA
Step 1 of 1: Acetyl-coenzyme A carboxylase carboxyl transferase subunit beta, chloroplastic, gene accD, UniProt Q85X25, EC 2.1.3.15
  N(6)-carboxybiotinyl-L-lysyl-[protein] + acetyl-CoA = N(6)-biotinyl-L-lysyl-[protein] + malonyl-CoA [RHEA:54728]
  Cofactors: Zn(2+)
  Location: Plastid, chloroplast stroma
  Evidence for the pathway: by sequence model
